Model of how UFD-2 integrates HR repair and apoptotic signalling
E4 Ligase Specific Ubiquitylation Hubs Coordinate DNA Double Strand Break Repair and Apoptosis. Leena Ackermann, et al. Nat Struct Mol Biol. ;23(11):995-1002. PMC5349472, Figure 7

Model of how UFD-2 integrates HR repair and apoptotic signalling. UFD-2 forms hubs late after IR (additionally containing proteolytic factors as CDC-48 and the proteasome (not shown)) that are dependent on active repair and apoptotic CEP-1 signalling. UFD-2 hub formation is balanced by the E3 ligase HECD-1 and the DUB ATX-3. In accordance with hub formation at later stages after DSB induction, UFD-2 supports RAD-51 dissociation from DSB site at advanced time points and mediates signal to apoptosis pathway.
